Egln3, egl-9 family hypoxia-inducible factor 3 (Mus musculus)
============================================================

Lipid-related gene in the LIPID MAPS Proteome Database (LMP003844). Gene ID 112407. UniProt Q91UZ4.

Synonyms: 2610021G09Rik; AI505553; AI648162; Hif-p4h-3; Phd3; SM-20
Alternate names: egl nine homolog 3; HPH-3; HIF-PH3; HIF-prolyl hydroxylase 3; hypoxia-inducible factor prolyl hydroxylase 3; prolyl hydroxylase domain-containing protein 3
Map Location: 12 C1 12
EC Number: 1.14.11.29
Catalytic Activity: Hypoxia-inducible factor-L-proline + 2- oxoglutarate + O(2) = hypoxia-inducible factor-trans-4-hydroxy-L- proline + succinate + CO(2).
Cofactor: Name=Fe(2+); Xref=ChEBI:CHEBI:29033; Evidence={ECO:0000255 PROSITE-ProRule:PRU00805}; Note=Binds 1 Fe(2+) ion per subunit. {ECO:0000255 PROSITE- ProRule:PRU00805};
Cofactor: Name=L-ascorbate; Xref=ChEBI:CHEBI:38290; Evidence={ECO:0000250};
Disruption Phenotype: Null mice exhibit reduced apoptosis of in sympathetic neurons. However, the sympathoadrenal system appears hypofunctional with reduced target tissue innervation, adrenal medullary secretory capacity, sympathoadrenal responses, and systemic blood pressure. There is an increase in ADRB2 abundance and decrease of ADRB1 abundance in heart. {ECO:0000269 PubMed:18332118, ECO:0000269 PubMed:19584355, ECO:0000269 PubMed:19720742}.
Function: Plays a crucial role in DNA damage response (DDR) by hydroxylating TELO2, promoting its interaction with ATR which is required for activation of the ATR/CHK1/p53 pathway (By similarity). Cellular oxygen sensor that catalyzes, under normoxic conditions, the post-translational formation of 4-hydroxyproline in hypoxia-inducible factor (HIF) alpha proteins. Hydroxylates a specific proline found in each of the oxygen-dependent degradation (ODD) domains (N-terminal, NODD, and C-terminal, CODD) of HIF1A. Also hydroxylates HIF2A. Has a preference for the CODD site for both HIF1A and HIF2A. Hydroxylation on the NODD site by EGLN3 appears to require prior hydroxylation on the CODD site. Hydroxylated HIFs are then targeted for proteasomal degradation via the von Hippel-Lindau ubiquitination complex. Under hypoxic conditions, the hydroxylation reaction is attenuated allowing HIFs to escape degradation resulting in their translocation to the nucleus, heterodimerization with HIF1B, and increased expression of hypoxy-inducible genes. ELGN3 is the most important isozyme in limiting physiological activation of HIFs (particularly HIF2A) in hypoxia. Also hydroxylates PKM in hypoxia, limiting glycolysis. Under normoxia, hydroxylates and regulates the stability of ADRB2. Regulator of cardiomyocyte and neuronal apoptosis. In cardiomyocytes, inhibits the anti-apoptotic effect of BCL2 by disrupting the BAX-BCL2 complex. In neurons, has a NGF-induced proapoptotic effect, probably through regulating CASP3 activity. Also essential for hypoxic regulation of neutrophilic inflammation. Target proteins are preferencially recognized via a LXXLAP motif. {ECO:0000250, ECO:0000269 PubMed:21317538}.
Induction: Induced by hypoxia. Up-regulated in proliferating myoblasts induced to form differentiated myotubes. {ECO:0000269 PubMed:21317538}.
Similarity: Contains 1 Fe2OG dioxygenase domain. {ECO:0000255 PROSITE-ProRule:PRU00805}.
Subcellular Location: Nucleus {ECO:0000250}. Cytoplasm {ECO:0000250}. Note=Colocalizes with WDR83 in the cytoplasm. {ECO:0000250}.
Subunit: Interacts with ADRB2; the interaction hydroxylates ADRB2 facilitating its ubiquitination by the VHL-E3 ligase complex. Interacts with PKM; the interaction hydroxylates PKM in hypoxia. Interacts with WDR83; the interaction leads to almost complete elimination of HIF-mediated reporter activity (By similarity). Interacts with BCL2 (via its BH4 domain); the interaction disrupts the BAX-BCL4 complex inhibiting the anti-apoptotic activity of BCL2. Interacts with LIMD1, WTIP and AJUBA (By similarity). {ECO:0000250}.
Tissue Specificity: Highly expressed in cardiac and smooth muscle. Also high expression in brain, skeletal muscle and kidney. Low levels in lung. {ECO:0000269 PubMed:12234095}.
KEGG pathways: HIF-1 signaling pathway; Renal cell carcinoma
GO function: iron ion binding (IEA); L-ascorbic acid binding (IEA); peptidyl-proline 4-dioxygenase activity (IEA)
GO process: activation of cysteine-type endopeptidase activity involved in apoptotic process (ISS); apoptotic process (ISS); cellular response to DNA damage stimulus (IEA); peptidyl-proline hydroxylation to 4-hydroxy-L-proline (IEA); protein hydroxylation (ISS); regulation of cell proliferation (IMP); regulation of neuron apoptotic process (IMP); response to hypoxia (IEA)
GO component: cytoplasm (ISS); nucleus (ISS)
Domains: Oxoglutarate/iron-dependent dioxygenase; Prolyl 4-hydroxylase, alpha subunit